MNXR194356: reaction in the MetaNetX namespace

Reaction: 3 reduced [NADPH--hemoprotein reductase] + dauca-4,7-diene + 3 O2 = 3 oxidized [NADPH--hemoprotein reductase] + asperaculane D + 4 H2O
Not balanced or not checked.
Compounds:
- reduced [NADPH--hemoprotein reductase] (MNXM1090405; rheaG:11964)
- dauca-4,7-diene (MNXM1119288; chebi:155906), C15H24, charge 0, SMILES CC1=CC[C@@H]2C(=C(C)C)CC[C@@]2(C)CC1
- O2 (MNXM735438; chebi:15379), O2, charge 0, SMILES O=O
- oxidized [NADPH--hemoprotein reductase] (MNXM1090406; rheaG:11965)
- asperaculane D (MNXM1119289; chebi:155907), C15H21O2, charge -1, SMILES CC1=CC[C@@H]2/C(=C(\C)C(=O)[O-])CC[C@@]2(C)CC1
- H2O (WATER; mnx:WATER), H2O, charge 0, SMILES [H]O[H]

The same reaction in each source database:
- Rhea 65076: dauca-4,7-diene + 3 reduced [NADPH--hemoprotein reductase] + 3 O2 = asperaculane D + 3 oxidized [NADPH--hemoprotein reductase] + 4 H2O + 4 H(+)
